Pathway figure: BIRC5 was significantly enriched in the apoptosis pathway
Paper: BIRC5 promotes cancer progression and predicts prognosis in laryngeal squamous cell carcinoma. Nan Wang, et al. PeerJ. 2022;10:e12871. PMC8815368, F3
Possible Homo sapiens genes, matched automatically to the figure's text: FADD, DAXX, BID, BAD, CASP12, NEB, CASP3, CAD, APP, ATM

Caption: BIRC5 was significantly enriched in the apoptosis pathway. Previous HGNC symbols for BIRC5 gene was IAP4.
